Pathway: UMP biosynthesis via de novo pathway
Organism: Cupriavidus taiwanensis (strain DSM 17343 / BCRC 17206 / CCUG 44338 / CIP 107171 / LMG 19424 / R1) (Ralstonia taiwanensis (strain LMG 19424))

Class: Pyrimidine metabolism

Sub-pathway: (S)-dihydroorotate from bicarbonate
Step 2 of 3: Aspartate carbamoyltransferase catalytic subunit, gene pyrB (RALTA_A2394), UniProt B3R5Y0, EC 2.1.3.2
  carbamoyl phosphate + L-aspartate = N-carbamoyl-L-aspartate + phosphate + H(+) [RHEA:20013]
  Function: Catalyzes the condensation of carbamoyl phosphate and aspartate to form carbamoyl aspartate and inorganic phosphate, the committed step in the de novo pyrimidine nucleotide biosynthesis pathway.
  Evidence for the pathway: by sequence model
Step 3 of 3: Dihydroorotase, gene pyrC (RALTA_A0435), UniProt B2AH54, EC 3.5.2.3
  (S)-dihydroorotate + H2O = N-carbamoyl-L-aspartate + H(+) [RHEA:24296]
  Cofactors: Zn(2+)
  Function: Catalyzes the reversible cyclization of carbamoyl aspartate to dihydroorotate.
  Evidence for the pathway: by sequence model

Sub-pathway: orotate from (S)-dihydroorotate (quinone route)
Step 1 of 1: Dihydroorotate dehydrogenase (quinone), gene pyrD (RALTA_A1314), UniProt B3R4T0, EC 1.3.5.2
  (S)-dihydroorotate + a quinone = orotate + a quinol [RHEA:30187]
  Cofactors: FMN
  Location: Cell membrane; Peripheral membrane protein
  Function: Catalyzes the conversion of dihydroorotate to orotate with quinone as electron acceptor.
  Evidence for the pathway: by sequence model

Sub-pathway: UMP from orotate
Step 2 of 2: Orotidine 5'-phosphate decarboxylase, gene pyrF (RALTA_A2631), UniProt B3R6U7, EC 4.1.1.23
  orotidine 5'-phosphate + H(+) = UMP + CO2 [RHEA:11596]
  Evidence for the pathway: by sequence model
